Organism: Polaromonas naphthalenivorans (strain CJ2)

Sub-pathway: 3-deoxy-D-manno-octulosonate from D-ribulose 5-phosphate
Step 2 of 3: 2-dehydro-3-deoxyphosphooctonate aldolase, gene kdsA (Pnap_1184), UniProt A1VLH2, EC 2.5.1.55
  D-arabinose 5-phosphate + phosphoenolpyruvate + H2O = 3-deoxy-alpha-D-manno-2-octulosonate-8-phosphate + phosphate [RHEA:14053]
  Location: Cytoplasm
  Evidence for the pathway: by sequence model

Pathway: 3-deoxy-D-manno-octulosonate biosynthesis (carbohydrate biosynthesis) in Polaromonas naphthalenivorans (strain CJ2).
